Nrsn1, Esr1 mouse PMID:26430118
Organism: Mus musculus
Type: Gene Ontology causal activity model

Activities in causal order:
1. activity of Nrsn1 [direct assay: PMID 26430118]
   is causally upstream of or within step 2 (memory) [direct assay: PMID 26430118]

2. memory
   occurs in: hippocampus [PMID 26430118]

3. activity of Esr1 [direct assay: PMID 26430118]
   is causally upstream of or within step 4 (memory) [direct assay: PMID 26430118]

4. memory
   occurs in: hippocampus [PMID 26430118]

5. activity of Nrsn1 [direct assay: PMID 26430118]
   is causally upstream of or within fear response [direct assay: PMID 26430118]

6. activity of Esr1 [mutant phenotype: PMID 26430118]
   is causally upstream of or within step 7 (gene expression) [mutant phenotype: PMID 26430118]

7. gene expression
   occurs in: hippocampus [PMID 26430118]

Gene products: Esr1, Nrsn1